A drug

Properties:
Formula: C6H3O(R1)(R2)(R3)

Efficacy:
Disinfectant

This drug is Cresol (JP19/NF).
KEGG drug D01960

Classification:
Risk category of Japanese OTC drugs > Second-class OTC drugs > Inorganic and organic chemicals > Cresol
Drugs listed in the Japanese Pharmacopoeia > Chemicals

Comment:
o-Cresol (R1 = -CH3, R2 = -H, R3 = -H)
m-Cresol (R1 = -H, R2 = -CH3, R3 = -H)
p-Cresol (R1 = -H, R2 = -H, R3 = -CH3)
Product (mixture): D04842<JP> D06417<JP>

Cross-references:
CAS: 1319-77-3
PubChem: 7849022
J-GLOBAL: J203.499I
